triphenyl phosphate
Coturnix japonica, Comparative Toxicogenomics Database, MeSH C005445

Effects on cell and tissue processes:
- triphenyl phosphate results in decreased aerobic respiration, in Blood (PMID 31351298)
- [triphenyl phosphate affects gland morphogenesis] which affects epithelial cell morphogenesis, in Thyroid Gland, Epithelium (PMID 31351298)
- triphenyl phosphate affects gland morphogenesis, in Thyroid Gland (PMID 31351298)
- triphenyl phosphate results in increased negative regulation of multicellular organism growth, in Body Regions (PMID 31351298)
- triphenyl phosphate results in increased negative regulation of thyroid hormone generation, in Blood (PMID 31351298)
- [triphenyl phosphate results in increased negative regulation of thyroid hormone generation] which results in decreased abundance of Triiodothyronine, in Blood (PMID 31351298)
